Peptidoglycan biosynthesis in Streptococcus pyogenes serotype M5 (strain Manfredo)

Class: Cell wall biogenesis

Member: D-alanine--D-alanine ligase, gene ddl (SpyM50702), UniProt A2RDW0, EC 6.3.2.4
  2 D-alanine + ATP = D-alanyl-D-alanine + ADP + phosphate + H(+) [RHEA:11224]
  Cofactors: Mg(2+), Mn(2+)
  Location: Cytoplasm
  Evidence for the pathway: by sequence model
Member: Phospho-N-acetylmuramoyl-pentapeptide-transferase, gene mraY (SpyM50426), UniProt A2RD43, EC 2.7.8.13
  UDP-N-acetyl-alpha-D-muramoyl-L-alanyl-gamma-D-glutamyl-L-lysyl-D-alanyl-D-alanine + di-trans,octa-cis-undecaprenyl phosphate = Mur2Ac(oyl-L-Ala-gamma-D-Glu-L-Lys-D-Ala-D-Ala)-di-trans,octa-cis-undecaprenyl diphosphate + UMP [RHEA:21920]
  Cofactors: Mg(2+)
  Location: Cell membrane; Multi-pass membrane protein
  Function: Catalyzes the initial step of the lipid cycle reactions in the biosynthesis of the cell wall peptidoglycan: transfers peptidoglycan precursor phospho-MurNAc-pentapeptide from UDP-MurNAc-pentapeptide onto the lipid carrier undecaprenyl phosphate, yielding undecaprenyl-pyrophosphoryl-MurNAc-pentapeptide, known as lipid I.
  Evidence for the pathway: by sequence model
Member: UDP-N-acetylenolpyruvoylglucosamine reductase, gene murB (SpyM50963), UniProt A2REL5, EC 1.3.1.98
  UDP-N-acetyl-alpha-D-muramate + NADP(+) = UDP-N-acetyl-3-O-(1-carboxyvinyl)-alpha-D-glucosamine + NADPH + H(+) [RHEA:12248]
  Cofactors: FAD
  Location: Cytoplasm
  Function: Cell wall formation.
  Evidence for the pathway: by sequence model
Member: UDP-N-acetylmuramate--L-alanine ligase, gene murC (SpyM51565), UniProt A2RGA7, EC 6.3.2.8
  UDP-N-acetyl-alpha-D-muramate + L-alanine + ATP = UDP-N-acetyl-alpha-D-muramoyl-L-alanine + ADP + phosphate + H(+) [RHEA:23372]
  Location: Cytoplasm
  Evidence for the pathway: by sequence model
Member: UDP-N-acetylmuramoylalanine--D-glutamate ligase, gene murD (SpyM50599), UniProt A2RDK9, EC 6.3.2.9
  UDP-N-acetyl-alpha-D-muramoyl-L-alanine + D-glutamate + ATP = UDP-N-acetyl-alpha-D-muramoyl-L-alanyl-D-glutamate + ADP + phosphate + H(+) [RHEA:16429]
  Location: Cytoplasm
  Function: Cell wall formation. Catalyzes the addition of glutamate to the nucleotide precursor UDP-N-acetylmuramoyl-L-alanine (UMA).
  Evidence for the pathway: by sequence model
Member: UDP-N-acetylmuramoyl-L-alanyl-D-glutamate--L-lysine ligase, gene murE (SpyM51533), UniProt A2RG75, EC 6.3.2.7
  UDP-N-acetyl-alpha-D-muramoyl-L-alanyl-D-glutamate + L-lysine + ATP = UDP-N-acetyl-alpha-D-muramoyl-L-alanyl-gamma-D-glutamyl-L-lysine + ADP + phosphate + H(+) [RHEA:17969]
  Location: Cytoplasm
  Evidence for the pathway: by sequence model
Member: UDP-N-acetylglucosamine--N-acetylmuramyl-(pentapeptide) pyrophosphoryl-undecaprenol N-acetylglucosamine transferase, gene murG (SpyM50600), UniProt A2RDL0, EC 2.4.1.227
  Mur2Ac(oyl-L-Ala-gamma-D-Glu-L-Lys-D-Ala-D-Ala)-di-trans,octa-cis-undecaprenyl diphosphate + UDP-N-acetyl-alpha-D-glucosamine = beta-D-GlcNAc-(1->4)-Mur2Ac(oyl-L-Ala-gamma-D-Glu-L-Lys-D-Ala-D-Ala)-di-trans,octa-cis-undecaprenyl diphosphate + UDP + H(+) [RHEA:23192]
  Location: Cell membrane; Peripheral membrane protein; Cytoplasmic side
  Function: Cell wall formation. Catalyzes the transfer of a GlcNAc subunit on undecaprenyl-pyrophosphoryl-MurNAc-pentapeptide (lipid intermediate I) to form undecaprenyl-pyrophosphoryl-MurNAc-(pentapeptide)GlcNAc (lipid intermediate II).
  Evidence for the pathway: by sequence model
Member: Glutamate racemase, gene murI (SpyM51555), UniProt A2RG97, EC 5.1.1.3
  L-glutamate = D-glutamate [RHEA:12813]
  Function: Provides the (R)-glutamate required for cell wall biosynthesis.
  Evidence for the pathway: by sequence model
